A compound

[Properties]
Formula: C26H36N6O5
Exact mass: 512.2747
Mol weight: 512.60
Sequence: Ile His Pro Phe
Type: Peptide
Organism: Homo sapiens

[Pathways]
Renin-angiotensin system (map04614)

This compound is Angiotensin (5-8).
KEGG compound C20972
Also called: Angiotensin-(5-8)

[Cross-references]
PubChem: 254741431
ChEBI: 144396
